Transcription factor: Cdx4 (caudal type homeobox 4)
Species: Mus musculus
Database: TRRUST v2
Content: regulatory links found by sentence-based text mining and checked by hand

Targets, direction not stated (1):
- Hoxa9 (homeobox A9): PMID 17183676
